Pathway figure: Models of HJV, MT2, and neogenin trafficking in hepatocytes
Paper: Neogenin Interacts with Matriptase-2 to Facilitate Hemojuvelin Cleavage. Caroline A. Enns, et al. J Biol Chem. 2012 Oct 12;287(42):35104-35117. PMC3471701, F7
Possible Homo sapiens genes, matched automatically to the figure's text: TG, MT2A

Caption: Models of HJV, MT2, and neogenin trafficking in hepatocytes. A, model of MT2 cleavage of HJV at the plasma membrane after retrograde transport. Nascent HJV traffics from ER to plasma membrane bypassing the Golgi compartment (1), and MT2 and neogenin follow the traditional biosynthetic pathway and undergo post-translational modifications in the TGN/Golgi compartment (2). Upon reaching the plasma membrane, HJV forms a complex with MT2 and neogenin, which triggers the internalization and retrograde trafficking of the complex into the TGN/Golgi compartment for post-translational modifications of HJV (3). Then the complex traffics back to the plasma membrane (4) to allow MT2 cleavage of HJV. The cleaved HJV is released from the cells (5). B, model of MT2 cleavage of HJV during retrograde transport. Nascent HJV, MT2, and neogenin traffic from ER to plasma membrane as described in A (1 and 2). Upon reaching the plasma membrane, HJV forms a complex with MT2 and neogenin, which triggers the internalization and retrograde trafficking of the complex into the TGN/Golgi compartment for cleavage (3). The cleaved HJV by MT2 in this compartment is rapidly secreted from the cells (4).
